Pathway: LPS lipid A biosynthesis
Organism: Staphylococcus aureus (strain MRSA252)

Class: Bacterial outer membrane biogenesis

Member: Bifunctional protein GlmU, gene glmU (SAR0500), UniProt Q6GJH2, EC 2.7.7.23, 2.3.1.157
  alpha-D-glucosamine 1-phosphate + acetyl-CoA = N-acetyl-alpha-D-glucosamine 1-phosphate + CoA + H(+) [RHEA:13725]
  N-acetyl-alpha-D-glucosamine 1-phosphate + UTP + H(+) = UDP-N-acetyl-alpha-D-glucosamine + diphosphate [RHEA:13509]
  Cofactors: Mg(2+)
  Location: Cytoplasm
  Evidence for the pathway: by sequence model
